MNXR162992: reaction in the MetaNetX namespace

Reaction: Thiomethyl-sulphoxide-conjugate-acetaminophen (MNXM744918) [side 1] = Thiomethyl-sulphoxide-conjugate-acetaminophen (MNXM744918) [side 2]
Mass and charge balanced. Transport between compartments.
Compounds:
- Thiomethyl-sulphoxide-conjugate-acetaminophen (MNXM744918; biggM:thsacmp), C9H11NO3S, charge 0, SMILES CC(=O)NC1=CC(S(C)=O)=C(O)C=C1

The same reaction in each source database:
- BiGG THSACMPitr: Thiomethyl-sulphoxide-conjugate-acetaminophen [cytosol] = Thiomethyl-sulphoxide-conjugate-acetaminophen [endoplasmic reticulum]
- VMH THSACMPitr: thiomethyl-sulphoxide-conjugate-acetaminophen [endoplasmic reticulum] => thiomethyl-sulphoxide-conjugate-acetaminophen [cytosol]
- VMH THSACMPte: thiomethyl-sulphoxide-conjugate-acetaminophen [cytosol] => thiomethyl-sulphoxide-conjugate-acetaminophen [extracellular]
- VMH THSACMPtepp: thiomethyl-sulphoxide-conjugate-acetaminophen [cytosol] => thiomethyl-sulphoxide-conjugate-acetaminophen [periplasm]
- VMH THSACMPtex: thiomethyl-sulphoxide-conjugate-acetaminophen [extracellular] => thiomethyl-sulphoxide-conjugate-acetaminophen [periplasm]
